Pathway figure: PDGF signaling mediates periosteal activation and blocks BMP2-induced osteogenesis
Paper: Periosteum Containing Implicit Stem Cells: A Progressive Source of Inspiration for Bone Tissue Regeneration. Xinyuan Zhang, et al. Int J Mol Sci. 2024 Feb;25(4). PMC10889827, F2
Possible Homo sapiens genes, matched automatically to the figure's text: BMP2, PDGFRB, SMAD1, SMAD5

Caption: PDGF signaling mediates periosteal activation and blocks BMP2-induced osteogenesis. PDGFRβ, a kind of receptor tyrosine kinase (RTK), plays a crucial role in the PDGF signaling in the periosteum. There is mutual interaction between PDGF/PDGFRβ and PI3K/AKT signaling (yellow pathway), which is essential for activating PDCs following fracture. On the one hand, after PGDF combines to RTK (PDGFRβ), PI3K directly binds to phosphorylated (P) PDGFRβ via the regulatory domain (p85), and is therefore targeted to the inner cell membrane. Binding of p85 subunit of PI3K to the phosphorylated RTK leads to conformational changes in the catalytic domain of PI3K (p110) and consequently promotes the conversion of PIP2 to PIP3. PIP3 contributes to AKT phosphorylation and activation. The transcription factor CREB is directly phosphorylated by activated AKT, p-CREB then transports into the nucleus and regulates target gene transcription. On the other hand, upregulation of PI3K sensitizes PDCs to the effects of PDGF and enhances phosphorylation of PDGFRβ. Through this synergy, the PDGFRβ-PI3K signaling axis exerts its anti-apoptosis, pro-cell proliferation and recruitment effects. The binding of PDGF to its receptor, PDGFRβ, stimulates both the PI3K/AKT and ERK1/2 pathways in PDCs. Notably, it blocks the canonical BMP-2/Smad pathway (blue pathway), inhibiting periosteal osteogenesis. PDGF: platelet derived growth factor; PDGFRβ: PDGF receptor β; PI3K: phosphoinositol-3-kinase; PIP2: phosphatidylinositol-4,5-bisphosphate; PIP3: phosphatidylinositol-3,4,5-trisphosphate; CREB: cyclic adenosine monophosphate (cAMP) response element-binding protein. ERK1/2: extracellular signal-regulated kinases 1/2; P: phosphorylation
